# Alpha-N-acetylgalactosaminide alpha-2,6-sialyltransferase 3 (gene ST6GALNAC3, UniProt Q8NDV1, HMDBP11955, locus 1p31.1); also called GalNAc alpha-2,6-sialyltransferase III, ST6GalNAc III, STY, Sialyltransferase 7C, ST6GalNAcIII, SIAT7-C

Organism: Homo sapiens
EC: 2.4.3.7
Specific function: Involved in the biosynthesis of ganglioside GD1A from GM1B. Transfers CMP-NeuAc with an alpha-2,6-linkage to GalNAc residue on NeuAc-alpha-2,3-Gal-beta-1,3-GalNAc of glycoproteins and glycolipids. ST6GalNAcIII prefers glycolipids to glycoproteins (By similarity).

## Reactions
Cytidine 5'-monophosphate-N-acetylneuraminic acid + alpha-N-acetylneuraminyl-2,3-beta-D-galactosyl-1,3-(N-acetyl-D-galactosaminyl)-glycoprotein = Cytidine monophosphate + alpha-N-acetylneuraminyl-2,3-beta-D-galactosyl-(2,6-alpha-N-acetylneuraminyl)-(N-acetyl-D-galactosaminyl)-glycoprotein (experimental data)
CMP-N-acetylneuraminate + GM1b = CMP+GD1a (experimental data; R05959)

## Associated metabolites
Cytidine 5'-monophosphate-N-acetylneuraminic acid; Cytidine monophosphate

## Pathways
Glycosphingolipid biosynthesis - ganglio series (map00604); protein glycosylation

## Gene Ontology
Biological process: glycosylceramide metabolic process; glycoprotein metabolic process; protein glycosylation
Cellular component: integral to Golgi membrane
Molecular function: sialyltransferase activity